Pathway figure: Targeting pathways and molecules in the treatment of NMSC
Paper: Updates on the Systemic Treatment of Advanced Non-melanoma Skin Cancer. Keiji Tanese, et al. Front Med (Lausanne). 2019;6:160. PMC6635480, Figure 1
Possible Homo sapiens genes, matched automatically to the figure's text: SMO, SUFU, EGFR, PI3, MTOR, MDM2, BAD

Caption: Targeting pathways and molecules in the treatment of NMSC. (A) Hedgehog signaling pathway. Activation of Hedgehog signaling is initiated by the cell-surface protein, SMO, which is inhibited by another cell-surface protein, PTCH1. Binding of the Hedgehog ligand to PTCH1 releases this inhibition and thereby activates the pathway. Mutations in PTCH1 result in loss of its inhibitory function, while mutations in SMO lead to constitutive signaling activation. Vismodegib and sonidegib are oral small molecule inhibitors of SMO, which block HH signaling activation. (B) Receptor tyrosine kinases and downstream MAPK and PI3-AKT signaling pathways. Aberrant overexpression or mutations of receptor tyrosine kinases, such as EGFR and HER2, cause activation of downstream signaling pathways, thus triggering several tumorigenic processes, including cell proliferation, cell survival, and resistance to apoptosis. The monoclonal antibodies, cetuximab and panitumumab, and the oral small molecules, gefitinib and erlotinib, inhibit the activity of EGFR. The monoclonal antibody, trastuzumab, inhibits the activity of HER2. (C) Interaction between T cells and tumor cells via the PD-1/PD-L1 axis. PD-1/PD-L1 interaction inhibits activation of T cell functions, including Th1 cytokine secretion, T cell proliferation, and cytotoxicity. Inhibition of PD-1/PD-L1 interaction with the anti-human PD-L1 antibody, avelumab, and anti-human PD-1 antibodies, nivolumab, pembrolizumab, and cemiplimab, releases these inhibitions and thereby activates the cytotoxic effects of T cells on tumor cells.
